Organisms with evidence: Pseudomonas putida, Synechocystis sp. PCC 6803, Arabidopsis thaliana, Rattus norvegicus, Rhodospirillum rubrum, Pseudomonas aeruginosa, Caenorhabditis elegans
Source: MetaCyc

Reactions in order:
1. all-trans-nonaprenyl diphosphate + 4-hydroxybenzoate => 3-nonaprenyl-4-hydroxybenzoate + diphosphate (EC 2.5.1.39)
   enzyme: 4-hydroxybenzoate-polyprenyltransferase [Pseudomonas putida], encoded by ubiA (PP_5318); activated by a 1-acyl-2-lyso-phosphatidylethanolamine (allosteric); inhibited by isopentenyl diphosphate, a fatty acid, a long-chain fatty acyl-CoA
   enzyme: 4-hydroxybenzoate polyprenyl diphosphate transferase, gene not recorded
   enzyme: 4-hydroxybenzoate-nonaprenyl transferase [Synechocystis sp. PCC 6803], encoded by plqA (slr0926); cofactors: Mg2+
   enzyme: 4-hydroxybenzoate-polyprenyltransferase [Arabidopsis thaliana], encoded by AT4G23660; located in mitochondrial inner membrane
2. 3-nonaprenyl-4-hydroxybenzoate + oxygen + NADPH + H+ => 3,4-dihydroxy-5-all-trans-nonaprenylbenzoate + H2O + NADP+ (EC 1.14.13.M81)
   enzyme: 4-hydroxy-3-polyprenylbenzoate 5-hydroxylase, gene not recorded
3. S-adenosyl-L-methionine + 3,4-dihydroxy-5-all-trans-nonaprenylbenzoate => H+ + 3-methoxy-4-hydroxy-5-all-trans-nonaprenylbenzoate + S-adenosyl-L-homocysteine (EC 2.1.1.114)
   enzyme: polyprenyldihydroxybenzoate methyltransferase [Rattus norvegicus], encoded by COQ3 (Q63159); located in mitochondrial inner membrane
4. H+ + 3-methoxy-4-hydroxy-5-all-trans-nonaprenylbenzoate => 2-methoxy-6-(all-trans-nonaprenyl)phenol + CO2 (EC 4.1.1.-)
   no enzyme is linked to this step in the database
5. 2-methoxy-6-(all-trans-nonaprenyl)phenol + oxygen + NADPH + H+ => 2-methoxy-6-all trans-nonaprenyl-1,4-benzoquinol + H2O + NADP+ (EC 1.14.13.M56)
   enzyme: 2-methoxy-6-(all-trans-nonaprenyl)phenol 4-hydroxylase [Rhodospirillum rubrum], encoded by ubiL (Rru_A3707)
6. S-adenosyl-L-methionine + 2-methoxy-6-all trans-nonaprenyl-1,4-benzoquinol => H+ + 6-methoxy-3-methyl-2-all-trans-nonaprenyl-1,4-benzoquinol + S-adenosyl-L-homocysteine (EC 2.1.1.201)
   enzyme: 2-methoxy-6-polyprenyl-1,4-benzoquinol methylase, gene not recorded
7. 6-methoxy-3-methyl-2-all-trans-nonaprenyl-1,4-benzoquinol + oxygen + a reduced unknown electron carrier => 3-demethylubiquinol-9 + H2O + an oxidized unknown electron carrier (EC 1.14.99.60)
   enzyme: 5-demethoxyubiquinol hydroxylase [Pseudomonas aeruginosa], encoded by coq7 (PA0655)
   enzyme: 5-demethoxyubiquinol hydroxylase [Caenorhabditis elegans], encoded by clk-1 (ZC395.2)
8. S-adenosyl-L-methionine + 3-demethylubiquinol-9 => H+ + ubiquinol-9 + S-adenosyl-L-homocysteine (EC 2.1.1.64)
   enzyme: 3-demethylubiquinone-9 3-O-methyltransferase [Rattus norvegicus], encoded by COQ3 (Q63159); activated by Mg2+ (allosteric); inhibited by fumigatol; located in mitochondrial inner membrane

Genes (7): ubiA, plqA, AT4G23660, COQ3, ubiL, coq7, clk-1

This is the pathway ubiquinol-9 biosynthesis (late decarboxylation)

Identifier: PWY-5871
Synonyms: Q9 biosynthesis; ubiquinone-9 biosynthesis (eukaryotic); ubiquinol-9 biosynthesis (eukaryotic)
Pathway class: Ubiquinol Biosynthesis
Expected taxonomic range: Eukaryota
